Pathway: ppGpp biosynthesis
Organism: Corynebacterium glutamicum (strain ATCC 13032 / DSM 20300 / JCM 1318 / BCRC 11384 / CCUG 27702 / LMG 3730 / NBRC 12168 / NCIMB 10025 / NRRL B-2784 / 534)

Class: Purine metabolism

Sub-pathway: ppGpp from GTP
Step 1 of 2: GTP pyrophosphokinase, gene relA (Cgl1653), UniProt O87331, EC 2.7.6.5
  GTP + ATP = guanosine 3'-diphosphate 5'-triphosphate + AMP [RHEA:22088]
  Function: In eubacteria ppGpp (guanosine 3'-diphosphate 5'-diphosphate) is a mediator of the stringent response that coordinates a variety of cellular activities in response to changes in nutritional abundance. This enzyme catalyzes the formation of pppGpp which is then hydrolyzed to form ppGpp. It also has (p)ppGpp-degrading activities.
